Effects of 21-hydroxylase and 20Alpha-HSD on progesterone receptor and glucocorticoid receptor occupancy
Ontogeny of adrenal-like glucocorticoid synthesis pathway and of 20α-hydroxysteroid dehydrogenase in the mouse lung. Eric Boucher, et al. BMC Res Notes. 2014;7:119-119. PMC3944916, F6

Effects of 21-hydroxylase and 20α-HSD on progesterone receptor and glucocorticoid receptor occupancy. PROG, progesterone; PR progesterone receptor; GR, glucocorticoid receptor.
